MNXR118945: reaction in the MetaNetX namespace

Reaction: D-arabinofuranose (MNXM163347) = D-arabinose (MNXM544)
Mass and charge balanced.
Compounds:
- D-arabinofuranose (MNXM163347; chebi:79054), C5H10O5, charge 0, SMILES OC[C@H]1OC(O)[C@@H](O)[C@@H]1O
- D-arabinose (MNXM544; chebi:46994), C5H10O5, charge 0, SMILES OC1OC[C@@H](O)[C@@H](O)[C@@H]1O

The same reaction in each source database:
- MetaCyc RXN-14807: D-arabinofuranose <=> D-arabinopyranose
- ModelSEED rxn45810: D-arabinofuranose = D-Arabinose
